(R)- and (S)-3-hydroxybutanoate biosynthesis (engineered)

Source: MetaCyc pathway diagram

Identifier: PWY-7216

Processes:
1. 2 acetyl-CoA <=> acetoacetyl-CoA + coenzyme A
   catalysed by: acetyl-CoA C-acetyltransferase; PhbA; BktB; acetoacetyl-CoA thiolase; Thl (inhibited by iodoacetamide, 5,5'-dithio-bis-2-nitrobenzoate, butanoyl-CoA, coenzyme A, ATP); cytosolic acetyl-CoA acetyltransferase; PhaA; mitochondrial acetyl-CoA acetyltransferase (needs or is activated by Na+ [mitochondrial matrix], K+ [mitochondrial matrix]); acetyl-CoA acetyltransferase; MvaE (inhibited by coenzyme A); Erg10; AtoB (inhibited by acetoacetyl-CoA)
2. acetoacetyl-CoA + NADH + H+ => NAD+ + (S)-3-hydroxybutanoyl-CoA
   catalysed by: MdpX; Hbd; crotonyl-CoA hydratase/(S)-3-hydroxybutyryl-CoA dehydrogenase
3. H2O + (S)-3-hydroxybutanoyl-CoA => coenzyme A + H+ + (S)-3-hydroxybutanoate
   catalysed by: TesB
4. acetoacetyl-CoA + NADPH + H+ => (3R)-3-hydroxybutanoyl-CoA + NADP+
   catalysed by: PhaB; PhbB; 3-hydroxybutyryl-CoA dehydrogenase (inhibited by p-chloromercuribenzoate)
5. H2O + (3R)-3-hydroxybutanoyl-CoA => coenzyme A + (R)-3-hydroxybutanoate + H+
   catalysed by: TesB
